# Glucose-6-phosphate isomerase (gene PGI, UniProt A6L7P7, HMDBP13163); also called GPI, Phosphoglucose isomerase, Phosphohexose isomerase, PGI, PHI

Organism: Phocaeicola vulgatus ATCC 8482
EC: 5.3.1.9
Domains: PGI (PF00342)

## Reactions
Glucose 6-phosphate = Fructose 6-phosphate (experimental data)
Glucose 6-phosphate = beta-D-Glucose 6-phosphate (experimental data; R02739)
Glucose 6-phosphate = Beta-D-Fructose 6-phosphate (experimental data; R02740)
beta-D-Glucose 6-phosphate = Beta-D-Fructose 6-phosphate (experimental data; R03321)

## Pathways
Amino sugar and nucleotide sugar metabolism (map00520); Biosynthesis of secondary metabolites (map01110); Carbon metabolism (map01200); gluconeogenesis; glycolysis; Glycolysis / Gluconeogenesis (map00010); Microbial metabolism in diverse environments (map01120); Pentose phosphate pathway (map00030); Starch and sucrose metabolism (map00500)

## Gene Ontology
Biological process: gluconeogenesis; glycolysis
Cellular component: cytoplasm
Molecular function: glucose-6-phosphate isomerase activity

## References
PMID 17579514